Caption: Expression of structural genes and regulatory genes in the anthocyanin biosynthesis pathway. For each gene, the normalized expression values (FPKM) were calculated by the maximum value of all gene expression levels for six different samples. The color scale was normalized to range from −2 (green) to +2 (red), which represented the high and low expression values, respectively
Paper: Transcriptomic and targeted metabolomic analysis identifies genes involved in differential anthocyanin accumulation in potato tubers. Rui Yang, et al. Front Plant Sci. 2025;16(NA). PMC12221910, F3
Pathway figure: Expression of structural genes and regulatory genes in the anthocyanin biosynthesis pathway
